Pathway: thiamine diphosphate biosynthesis
Organism: Rhizobium johnstonii (strain DSM 114642 / LMG 32736 / 3841) (Rhizobium leguminosarum bv. viciae)

Class: Cofactor biosynthesis

Sub-pathway: 4-methyl-5-(2-phosphoethyl)-thiazole from 5-(2-hydroxyethyl)-4-methylthiazole
Step 1 of 1: Hydroxyethylthiazole kinase, gene thiM (pRL110443), UniProt Q1M5U3, EC 2.7.1.50
  5-(2-hydroxyethyl)-4-methylthiazole + ATP = 4-methyl-5-(2-phosphooxyethyl)-thiazole + ADP + H(+) [RHEA:24212]
  Cofactors: Mg(2+)
  Evidence for the pathway: by sequence model
